Organism: Homo sapiens

Regulation collected from pathway and interaction resources:
- AR (Androgen receptor) regulates transcription of [this gene product] [HTRIdb; PMID 20610535]
- Binding partners, no direction known: CRYAB [BioGRID, HINT, Lit-BM-17; PMID 34000384, 20587334]

Intercellular roles and location: intracellular

Target: LBH
Identifier: Q53QV2
Protein name: Protein LBH